# 1-Hydroxypyrene + S-Adenosyl-L-methionine <=> 1-Methoxypyrene + S-Adenosyl-L-homocysteine
KEGG reaction R09177

[Equation]
1-Hydroxypyrene + S-Adenosyl-L-methionine <=> 1-Methoxypyrene + S-Adenosyl-L-homocysteine

[Compounds]
  S-Adenosyl-L-methionine (C00019, C15H22N6O5S)
  S-Adenosyl-L-homocysteine (C00021, C14H20N6O5S)
  1-Hydroxypyrene (C14519, C16H10O)
  1-Methoxypyrene (C18259, C17H12O)

[Substrate-product pairs]
  S-Adenosyl-L-methionine / S-Adenosyl-L-homocysteine (RC00003)
  1-Hydroxypyrene / 1-Methoxypyrene (RC00392)

[Pathways]
  Polycyclic aromatic hydrocarbon degradation (map00624)
  Microbial metabolism in diverse environments (map01120)

[Enzymes]
  (EC 2.1.1.-)

[Comment]
  1-hydroxypyrene methyltransferase
